IL3 (interleukin 3 (colony-stimulating factor, multiple))
Signalling relations curated in SPIKE. Organism: Homo sapiens.

- Upstream: RUNX1 activates (+) IL3 by transcription regulation [Uchida 1997, PMID 9036972]
- Downstream: IL3 inhibits (-) BAX. Extracted automatically from Kegg XML filespath:hsa04210
- Interacts with: CSF2RB [PMID 8649415]; IL3RA [PMID 8649415]